Organism: Homo sapiens

Steps (the source gives no order; links and order are inferred where one step's product is used by another):

Reaction 1
p38 (MAPK14) => p38 (MAPK14) {active}
Catalyst: MEK6 (MAP2K6) {active}
Followed by: step 2

Reaction 2
STAT4 => STAT4 {active} [cytoplasm]
Catalyst: p38 (MAPK14) {active}
Followed by: step 5

Reaction 3: Complex assembly
IL-12R/TYK2/JAK2 + IL-12 [extracellular region] => IL-12/IL-12R/TYK2/JAK2
Where:
  IL-12R/TYK2/JAK2 = complex of JAK2, interleukin 12 receptor beta 2 (IL12RB2), TYK2, interleukin 12 receptor beta 1 (IL12RB1)
  IL-12 = any of interleukin 12B (IL12B), interleukin 12A (IL12A)
  IL-12/IL-12R/TYK2/JAK2 = complex of IL-12, interleukin 12 receptor beta 2 (IL12RB2), JAK2, TYK2, interleukin 12 receptor beta 1 (IL12RB1)
Followed by: step 4

Reaction 4
STAT4 => STAT4 {active} [cytoplasm]
Catalyst: IL-12/IL-12R/TYK2/JAK2
Followed by: step 5

Reaction 5: Transport
STAT4 {active} [cytoplasm] => STAT4 {active} [nucleus]
Followed by: step 6

Reaction 6: Gene expression
Product: ERM (ETV5)
Compartment: cytoplasm
Activated by: STAT4 {active} [nucleus]
Followed by: step 7

Reaction 7: Transport
ERM (ETV5) [cytoplasm] => ERM (ETV5) [nucleus]
Followed by: step 10

Reaction 8
c-JUN => c-JUN {active} [cytoplasm]
Catalyst: JNK (MAPK8) {active}
Followed by: step 9

Reaction 9: Transport
c-JUN {active} [cytoplasm] => c-JUN {active} [nucleus]
Followed by: step 10

Reaction 10: Complex assembly
ERM (ETV5) + c-JUN {active} => ERM/c-JUN
Compartment: nucleus
Where:
  ERM/c-JUN = complex of c-JUN {active}, ERM (ETV5)
Followed by: step 13, step 14, step 11

Reaction 11: Gene expression
Product: IL-18R (IL18R1)
Compartment: cytoplasm
Activated by: ERM/c-JUN [nucleus]
Followed by: step 12

Reaction 12: Transport
IL-18R (IL18R1) [cytoplasm] => IL-18R (IL18R1)
Followed by: T-helper 1 type immune response

Reaction 13: Gene expression
Product: IFN-gamma (IFNG)
Activated by: ERM/c-JUN [nucleus]

Reaction 14: Gene expression
Product: CCR5
Activated by: ERM/c-JUN [nucleus]

Members (15): CCR5, ETV5, IFNG, IL12A, IL12B, IL12RB1, IL12RB2, IL18R1, JAK2, JUN, MAP2K6, MAPK14, MAPK8, STAT4, TYK2

Pathway: il12 and stat4 dependent signaling pathway in th1 development
BioCarta (as imported by the Pathway Interaction Database) il12pathway

Outcomes:
- T-helper 1 type immune response: activated by: IL-18R (IL18R1)